# 3-Epimacronine
KEGG compound C12178

Properties:
* Formula: C18H19NO5
* Exact mass: 329.1263
* Mol weight: 329.35

Cross-references:
* PubChem: 14324
* ChEBI: 31115
* KNApSAcK: C00027746
* NIKKAJI: J806.649C
